Reaction catalysed:
- (R)-mandelamide + H2O = (R)-mandelate + NH4(+)
Rhea reactions: (R)-mandelamide + H2O = (R)-mandelate + NH4(+) (RHEA:22876)

Swiss-Prot proteins (1 in 1 organisms):
- Pseudomonas putida (Arthrobacter siderocapsulatus): mdlY (Q84DC4)

This is EC 3.5.1.86, mandelamide amidase.
Other names: Mandelamide hydrolase
Class: Hydrolases (EC 3.-.-.-) > Acting on carbon-nitrogen bonds, other than peptide bonds (EC 3.5.-.-) > In linear amides (EC 3.5.1.-)
